divinyl ether biosynthesis II (13-LOX)

Organism: Mus musculus
Source: MouseCyc (gene list; steps from MetaCyc)

Identifier: PWY-5409
Synonyms: etheroleate biosynthesis,13-LOX and 13-DES pathway
Pathway class: Divinyl Ether Biosynthesis
Part of: superpathway of lipoxygenase
Expected taxonomic range: Viridiplantae

Reaction steps:
1. linoleate + dioxygen => (13S)-HPODE (EC 1.13.11.12; LIPOXYGENASE-RXN)
2. (13S)-HPODE => etheroleate + H2O (EC 4.2.1.M18; RXN-8504)

Genes (1): Alox5
